BCL2L2: pathway-derived functional interactions
Reactome functional interaction network. Organism: Homo sapiens.

BCL2L2 is acted on by [expression control] EP300, NR3C1, SIN3A.
BCL2L2 is functionally linked, without direction, to [same complex, shared input] BBC3, TP53.